GIT2 (Homo sapiens): relations recorded in PhosphoSitePlus

GIT2 has its phosphorylation controlled by ATM [PMID 25605334].